MNXR130490: reaction in the MetaNetX namespace

Reaction: STAT1_activated (MNXM162998) + Phosphatase (MNXM163554) = ((STAT1_activated)(PP)) (MNXM163925)
Not balanced or not checked.
Compounds:
- STAT1_activated (MNXM162998; sabiorkM:26519)
- Phosphatase (MNXM163554; sabiorkM:26531)
- ((STAT1_activated)(PP)) (MNXM163925; sabiorkM:26525)

The same reaction in each source database:
- SABIO-RK 11412: STAT1_activated + Phosphatase = ((STAT1_activated)(PP))
